Transport systems of one family in the Transporter Classification Database (Recognized transporters of unknown biochemical mechanism).

Probable lysosomal cobalamin exporter, NESI or C61F disease protein; defective in cobalamin F type disease (540aas; 9 TMSs in a 5 + 4 arrangement) (Ruivo et al., 2009; Rutsch et al., 2009; Gailus et al., 2010; Wilcken, 2012; Braz et al. 2022) (also called LMBR1 domain-containing protein or LMBRD1; liver regeneration p53-related protein, Lipocalin-interacting membrane receptor, limb region 1 protein, etc.) Homologues are present in all eukaryotes and probably some bacteria (e.g., EcsB protein of Bacillus cereus (gi#47570159; 10 TMSs; distantly related to 3.A.1.128.2). RodA of E. coli (9.B.3.1.2) may also be distantly related.
  Example: NESI of Homo sapiens (Q9NUN5) [Animals]
  Substrates: cobalamin
  Protein: LMBRD1 (Q9NUN5) - Lysosomal cobalamin transport escort protein LMBD1 - Homo sapiens (Human) - 9 TMS - Lysosome membrane / Multi-pass membrane protein
  OMIM: 277380, 612625
  PMIDs: 15956556, 11042152, 14702039, 14574404, 15489334, 18691976, 19413330, 19136951

Probable lysosomal cobalamin transporter of 646 aas and 7 TMSs in a 5 + 2 + hydrophilic domain arrangement.
  Example: CHGG_01714 of Chaetomium globosum [Fungi]
  Substrates: cobalamin
  Protein: CHGG_01714 (Q2HDJ0) - Probable lysosomal cobalamin transporter - Chaetomium globosum (strain ATCC 6205 / CBS 148.51 / DSM 1962 / NBRC 6347 / NRRL 1970) (Soil fungus) - 7 TMS - Lysosome membrane / Multi-pass membrane protein

Probable lysosomal cobalamine exporter of 590 aas and 9 putative TMSs.
  Example: Cobalamine exporter of Ajellomyces capsulatus (Darling's disease fungus) (Histoplasma capsulatum) [Fungi]
  Substrates: cobalamin
  Protein: HCAG_00821 (A6QTW5) - Probable lysosomal cobalamin transporter - Histoplasma mississippiense (Darling's disease fungus) - 10 TMS - Lysosome membrane / Multi-pass membrane protein

Conserved plant hypothetical protein (9 TMSs)
  Example: Hypothetical protein of Ricinus communis (B9SQ26) [Alveolata]
  Protein: B9SQ26 - Putative uncharacterized protein - ricinus communis (Castor bean) - 9 TMS - Cell membrane / Peripheral membrane protein

Uncharacterized protein of 476 aas and 9 TMSs in a 5 + 4 arrangement.
  Example: UP of Trypanosoma cruzi [Euglenozoa]
  Protein: Q4DTX8 - Uncharacterized protein - Trypanosoma cruzi (strain CL Brener) - 9 TMS

Hypothetical alveolata protein conserved in Plasmodium species, of 585 aas and 9 TMSs in a 5 + 4 arrangement).
  Example: Hypothetical protein of Plasmodium knowlesi (B3L7M4) [Alveolata]
  Protein: B3L7M4 - Putative uncharacterized protein - plasmodium knowlesi (strain h) - 9 TMS - Cell membrane / Peripheral membrane protein

LMBR1-like conserved protein of 612 aas and 9 TMSs in a 5 + 4 TMS arrangement.
  Example: LMBR1-like protein of Tetrahymena thermophila (Q22WA5) [Alveolata (ciliates)]
  Substrates: cobalamin
  Protein: TTHERM_00158290 (Q22WA5) - LMBR1-like conserved region family protein - Tetrahymena thermophila (strain SB210) - 9 TMS

Uncharacterized protein of 609 aas and 9 TMSs in a 5 + 4 TMS arrangement.
  Example: UP of Torulaspora delbrueckii (Candida colliculosa) [Fungi]
  Protein: G8ZNA0 - Uncharacterized protein - Torulaspora delbrueckii (strain ATCC 10662 / CBS 1146 / NBRC 0425 / NCYC 2629 / NRRL Y-866) (Yeast) - 8 TMS

Uncharacterized protein of 741 aas and 9 or 10 TMSs in a 5 + 4 or 5 TMS.
  Example: UP of Cyanidioschyzon merolae [Rhodophyta]
  Protein: CYME_CMP041C (M1V9R7) - Uncharacterized protein - Cyanidioschyzon merolae strain 10D - 9 TMS

LMBR1 protein homologue of 537 aas
  Example: LMBR1 homologue of Ostreococcus tauri [Plants]
  Substrates: cobalamin
  Protein: Q00X06 - LMBR1 integral membrane protein-like (ISS) - Ostreococcus tauri - 7 TMS

G-protein coupled receptor-associated protein, LMBRD2, of 695 aas and 8 TMSs in a 2 + 2 + 4 TMS arrangement. De novo missense variants in LMBRD2 are associated with developmental and motor delays, brain structure abnormalities and dysmorphic features (Malhotra et al. 2021). it is a potential regulator of beta2 adrenoceptor signaling (Paek et al. 2017).
  Example: LMBRD2 of Homo sapiens
  Protein: LMBRD2 (Q68DH5) - G protein-coupled receptor-associated protein LMBRD2 - Homo sapiens (Human) - 8 TMS - Cell membrane / Multi-pass membrane protein

Uncharacterized protein of 635 aas and 9 or 10 TMSs in a 5 (or 6) + hydrophilic domain + 4 TMSs + another hydrophilic domain. The protein shows very little sequence similarity with other members of this family.
  Example: Archaea Euryarchaeota UP of Methanosphaera stadtmanae

This is The Lysosomal Cobalamin (B12) Transporter (L-B12T) Family (TC 9.A.54).